pcm1 (ZFIN:ZDB-GENE-030131-428)
GO-CAM causal activity model. Organism: Danio rerio.

Other statements:
- pcm1 (located in centrosome) [direct assay: PMID 22767577]